Text mining of the figure suggests these Homo sapiens genes: BDNF, C3, TRPV1

Caption: Chronic hyperglycemia impairs neuron function. Sensory neurons have a limited capacity to regulate their uptake of glucose. In the context of chronic hyperglycemia, such as in diabetes, high glucose concentrations drive mitochondria to produce ATP and transfer electrons. Excess glucose is also metabolized through the polyol pathway, leading to the production of advanced glycation end products. The electrons from the mitochondrial respiratory chain combine with intracellular oxygen and nitric oxide to produce ROS and RNS. Consequently, RNS, ROS, and AGE activate nuclear transcription factors, which enhance the expression of ion channel transducers (TRP and NaV channels) in addition to impairing neurons' capacity to self-repair. At the same time, microglia-released mediators (cytokines, ATP, BDNF, NO) stimulate GPCR and tyrosine kinase receptors, triggering downstream signaling cascades, which lead to the phosphorylation of TRP and NaV channels. A decrease in the activation threshold of these ion channel transducers can augment the influx of cations, which ultimately results in action potential firing and ectopic discharges. These effects enhance pain perception and signaling to the CNS. Chronic hyperglycemia also increases oxidative stress in the blood vessels that supply oxygen and nutrients to neuron terminals. This oxidative stress can cause microangiopathy, a phenomenon characterized by the loss of capillaries, which starves neuronal energy supplies. These phenomena are responsible for the loss of neuron terminals and pain insensitivity, as typically observed in later stage of DPN.
Paper: Neurons and Microglia; A Sickly-Sweet Duo in Diabetic Pain Neuropathy. Trevor Rajchgot, et al. Front Neurosci. 2019;13:25. PMC6365454, F2
Pathway figure: Chronic hyperglycemia impairs neuron function
